A KEGG ortholog group

Diseases
- Neurodevelopmental disorder with microcephaly (H02461)

Functional classification
- KEGG Orthology (KO) > Brite Hierarchies > Protein families: genetic information processing > Membrane trafficking
- Membrane trafficking > Protein recycling > Others > Others

This ortholog is thioredoxin-related transmembrane protein 2.
KEGG ortholog K25112
Symbol: TMX2

Genes in model organisms
- Homo sapiens (human): TMX2
- Mus musculus (house mouse): Tmx2
- Drosophila melanogaster (fruit fly): CG11007
- Caenorhabditis elegans (nematode): C35D10.10
- Arabidopsis thaliana (thale cress): AT5G11640
- Rattus norvegicus (rat): Tmx2
- Danio rerio (zebrafish): tmx2b, tmx2a
- Oryza sativa japonica (Japanese rice): 4327349

Cross-references
- TC: 1.I.1.1.3

References
- Meng X et al. Cloning and identification of a novel cDNA coding thioredoxin-related transmembrane protein 2. Biochem Genet 41:99-106 (2003) PMID:12670024
